Calprotectin heterodimer
Organism: Homo sapiens
Complex Portal accession: CPX-39
Assembly: Heterodimer

A Ca(2+), Mn(2+) and Zn(2+)-binding complex used by the innate immune system in a metal-withholding strategy that limits Mn(2+) and Zn(2+) availability at sites of infection. Calprotectin is expressed and released by neutrophils and epithelial cells, and exhibits broad-spectrum antimicrobial activity attributed to its metal-binding properties. Upon neutrophil activation or endothelial adhesion of monocytes, Calprotectin becomes secreted via a microtubule-mediated pathway and can thus serve as a marker for the influx of mononuclear phagocytes into the site of inflammation. Calprotectin is an endogenous ligand of toll-like receptor 4 (TLR4) and of the receptor for advanced glycation end products (RAGE) initiating signal transduction through NF-kappa-B pathways.

Properties: Each S100 subunit has two EF-hand domains which coordinate two Ca(2+) ions such that each heterodimer contains four distinct Ca(2+)-binding sites. In the absence of Ca(2+), the heterodimeric form of calprotectin predominates, whereas Ca(2+) binding results in formation of a tetrameric form. Each heterodimer contains two transition metal-ion binding sites at the dimer interface that are distinct from the Ca(2+)-binding sites - site 1 (His83 and His87 from S100A8, and His20 and Asp30 from S100A9) and site 2 which can exist as a His4 motif (His17 and His27 of S100A8 and His91 and His95 of S100A9) or a His6 motif (His103 and His105 of S100A9 provide the additional ligand). The heterodimer binds Zn2+ with low affinity.

Gene Ontology: regulation of toll-like receptor signaling pathway (GO:0034121); Toll-like receptor 4 binding (GO:0035662); RAGE receptor binding (GO:0050786); calprotectin complex (GO:1990660)

Components:
manganese(2+) (CHEBI:29035), 1 copy
zinc(2+) (CHEBI:29105)
calcium(2+) (CHEBI:29108)
S100A8 (Protein S100-A8, UniProt P05109), 1 copy
S100A9 (Protein S100-A9, UniProt P06702), 1 copy

Disease: Increased serum levels of calprotectin are observed in rheumatoid arthritis, various autoimmune diseases, cystic fibrosis, chronical bronchitis, acute allograft rejection, gut inflammation as well as inflammatory dermatoses and abscesses. Calprotectin is an established faecal marker of inflammatory bowel disease (IBD). Also plays a role in in wound repair after skin injury.
PDB structures: 1XK4
Evidence: biological system reconstruction evidence based on paralogy evidence used in manual assertion (ECO:0005546)
References: PMID 17050004, PMID 25597447